DTTP biosynthesis in Streptococcus pyogenes serotype M6 (strain ATCC BAA-946 / MGAS10394)

Class: Pyrimidine metabolism

Member: Thymidylate synthase, gene thyA (M6_Spy0705), UniProt Q5XCM3, EC 2.1.1.45
  dUMP + (6R)-5,10-methylene-5,6,7,8-tetrahydrofolate = 7,8-dihydrofolate + dTMP [RHEA:12104]
  Location: Cytoplasm
  Function: Catalyzes the reductive methylation of 2'-deoxyuridine-5'-monophosphate (dUMP) to 2'-deoxythymidine-5'-monophosphate (dTMP) while utilizing 5,10-methylenetetrahydrofolate (mTHF) as the methyl donor and reductant in the reaction, yielding dihydrofolate (DHF) as a by-product. This enzymatic reaction provides an intracellular de novo source of dTMP, an essential precursor for DNA biosynthesis.
  Evidence for the pathway: by sequence model
